MNXR171211: reaction in the MetaNetX namespace

Reaction: 4alpha-carboxy-ergosta-7,24(24(1))-dien-3beta-ol + 2 Fe(III)-[cytochrome b5] + H2O = 4alpha-formyl-ergosta-7,24(24(1))-dien-3beta-ol + 2 Fe(II)-[cytochrome b5] + O2
Not balanced or not checked.
Compounds:
- 4alpha-carboxy-ergosta-7,24(24(1))-dien-3beta-ol (MNXM10249; chebi:142850), C29H45O3, charge -1, SMILES C=C(CC[C@@H](C)[C@H]1CC[C@H]2C3=CC[C@H]4[C@H](C(=O)[O-])[C@@H](O)CC[C@]4(C)[C@H]3CC[C@]12C)C(C)C
- Fe(III)-[cytochrome b5] (MNXM1090126; rheaG:10439)
- H2O (WATER; mnx:WATER), H2O, charge 0, SMILES [H]O[H]
- 4alpha-formyl-ergosta-7,24(24(1))-dien-3beta-ol (MNXM10256; chebi:142849), C29H46O2, charge 0, SMILES C=C(CC[C@@H](C)[C@H]1CC[C@H]2C3=CC[C@H]4[C@H](C=O)[C@@H](O)CC[C@]4(C)[C@H]3CC[C@]12C)C(C)C
- Fe(II)-[cytochrome b5] (MNXM1090125; rheaG:10438)
- O2 (MNXM735438; chebi:15379), O2, charge 0, SMILES O=O

The same reaction in each source database:
- Rhea 58880: 4alpha-formyl-ergosta-7,24(24(1))-dien-3beta-ol + 2 Fe(II)-[cytochrome b5] + O2 + H(+) = 4alpha-carboxy-ergosta-7,24(24(1))-dien-3beta-ol + 2 Fe(III)-[cytochrome b5] + H2O
